Drug: Saikoseikanto
KEGG drug D06965

[Properties]
  Component: Bupleurum root, Japanese angelica root, Cnidium rhizome, Peony root, Rehmannia root, Coptis rhizome, Scutellaria root, Phellodendron bark, Gardenia fruit, Platycodon root, Forsythia fruit, Peppermint, Trichosanthes root, Burdock fruit, Glycyrrhiza

[Efficacy]
  Anti-inflammatory, Blood replenishment, Sedative

[Classification]
  Therapeutic category of drugs in Japan > 5  Crude drugs and Chinese medicine formulations > 52  Traditional Chinese medicines > 520  Traditional Chinese medicines > 5200  Traditional Chinese medicines
  Classification of Japanese OTC drugs > Kampo preparations > 78 Kampo formulas (210 formulas)
  Risk category of Japanese OTC drugs > Second-class OTC drugs > TCM formulas > Saikoseikanto
  Traditional Chinese Medicine in Japan > Formulas > Formulas for clearing heat > Formulas for clearing heat
  Traditional Chinese Medicine in Japan > Formulas > Formulas for pus discharge > Formulas for pus discharge
  Traditional Chinese Medicine in Japan > Formulas > Other formulas > Formulas for treating throat pains

[Comment]
  Therapeutic category: 5200
  Product: D06965<JP>

[Cross-references]
  PubChem: 51091307
